GPR35 (G protein-coupled receptor 35)
Signalling relations curated in SPIKE. Organism: Homo sapiens.

- Member of: Rhodopsin-delta (family)